One subsystem of iEC1364_W, a genome-scale metabolic model of Escherichia coli W: 45 reactions and 23 genes.
The model file names no subsystems; reactions are grouped by the subsystem or pathway that their identifiers have in BiGG, VMH, KEGG or MetaCyc, so a group may be only a fragment of its pathway.

reaction | equation | compartment | EC | gene rule | PMID
1,4-alpha-D-glucan transport via diffusion (extracellular to periplasm) irreversible | 1,4-alpha-D-glucan [extracellular space] → 1,4-alpha-D-glucan [periplasm] | several | 2.4.1.161 | lamB [ECW_m4400] | -
N-acetylneuraminate transport via diffusion (extracellular to periplasm) | N-Acetylneuraminate [extracellular space] ⇌ N-Acetylneuraminate [periplasm] | several | - | nanC [ECW_m4668] or ompF [ECW_m1039] or ompC [ECW_m2416] | -
Adenosylcobalimin transport via ton system (extermal) | Adenosylcobalamin [extracellular space] + H+ [periplasm] → Adenosylcobalamin [periplasm] + H+ [cytosol] | several | - | btuB [ECW_m4324] and (tonB [ECW_m1344] and exbD [ECW_m3277] and exbB [ECW_m3278]) | -
Adenosine transport via diffusion (extracellular to periplasm) | Adenosine [extracellular space] ⇌ Adenosine [periplasm] | several | - | tsx [ECW_m0480] | -
Aerobactin secretion (to extracellular) | Aerobactin minus Fe3 [periplasm] + H+ [periplasm] → Aerobactin minus Fe3 [extracellular space] + H+ [cytosol] | several | - | - | -
Aerobactin transport via ton system (extracellular) | Aerobactin [extracellular space] + H+ [periplasm] → Aerobactin [periplasm] + H+ [cytosol] | several | - | - | -
Cobinamide transport via ton system (extermal) | Cobinamide [extracellular space] + H+ [periplasm] → Cobinamide [periplasm] + H+ [cytosol] | several | - | btuB [ECW_m4324] and (tonB [ECW_m1344] and exbD [ECW_m3277] and exbB [ECW_m3278]) | -
Cob(1)alamin transport via ton system (extermal) | Cob(I)alamin [extracellular space] + H+ [periplasm] → Cob(I)alamin [periplasm] + H+ [cytosol] | several | - | btuB [ECW_m4324] and (tonB [ECW_m1344] and exbD [ECW_m3277] and exbB [ECW_m3278]) | -
Chloramphenicol transport via TolC system | Chloramphenicol [periplasm] + H+ [periplasm] → Chloramphenicol [extracellular space] + H+ [cytosol] | several | - | (acrA [ECW_m0535] and acrB [ECW_m0534] and tolC [ECW_m3301]) or (acrA [ECW_m0535] and acrD [ECW_m2689] and tolC [ECW_m3301]) | -
Deoxyadenosine transport via diffusion (extracellular to periplasm) | Deoxyadenosine [extracellular space] ⇌ Deoxyadenosine [periplasm] | several | - | tsx [ECW_m0480] | -
Coprogen transport via ton system (extracellular) | Coprogen [extracellular space] + H+ [periplasm] → Coprogen [periplasm] + H+ [cytosol] | several | - | fhuE [ECW_m1210] and (tonB [ECW_m1344] and exbD [ECW_m3277] and exbB [ECW_m3278]) | -
Deoxycytidine transport via diffusion (extracellular to periplasm) | Deoxycytidine [extracellular space] ⇌ Deoxycytidine [periplasm] | several | - | tsx [ECW_m0480] | -
Fatty acid (dodecanoate) transport via facilitated irreversible diffusion (extracellular to periplasm) | Dodecanoate (n-C12:0) [extracellular space] → Dodecanoate (n-C12:0) [periplasm] | several | - | fadL [ECW_m2532] | -
Deoxyuridine transport via diffusion (extracellular to periplasm) | Deoxyuridine [extracellular space] ⇌ Deoxyuridine [periplasm] | several | - | tsx [ECW_m0480] | -
Doxorubicin transport via TolC system | Doxorubicin [periplasm] + H+ [periplasm] → Doxorubicin [extracellular space] + H+ [cytosol] | several | - | (acrA [ECW_m0535] and acrB [ECW_m0534] and tolC [ECW_m3301]) or (acrA [ECW_m0535] and acrD [ECW_m2689] and tolC [ECW_m3301]) | -
Fe(III)hydroxamine transport via ton system (extracellular) | Fe(III)hydroxamate [extracellular space] + H+ [periplasm] → Fe(III)hydroxamate [periplasm] + H+ [cytosol] | several | - | fhuA [ECW_m0147] and (tonB [ECW_m1344] and exbD [ECW_m3277] and exbB [ECW_m3278]) | -
Ferrichrome transport via ton system (extracellular) | Ferrichrome [extracellular space] + H+ [periplasm] → Ferrichrome [periplasm] + H+ [cytosol] | several | - | fhuA [ECW_m0147] and (tonB [ECW_m1344] and exbD [ECW_m3277] and exbB [ECW_m3278]) | -
Ferric 2,3-dihydroxybenzoylserine transport via ton system (extracellular) | Ferric 2,3-dihydroxybenzoylserine [extracellular space] + H+ [periplasm] → Ferric 2,3-dihydroxybenzoylserine [periplasm] + H+ [cytosol] | several | - | (fiu [ECW_m0861] and (tonB [ECW_m1344] and exbD [ECW_m3277] and exbB [ECW_m3278])) or (cirA [ECW_m2356] and (tonB [ECW_m1344] and exbD [ECW_m3277] and exbB [ECW_m3278])) | -
Fe-enterobactin transport via ton system (extracellular) | Fe-enterobactin [extracellular space] + H+ [periplasm] → Fe-enterobactin [periplasm] + H+ [cytosol] | several | - | fepA [ECW_m0638] and (tonB [ECW_m1344] and exbD [ECW_m3277] and exbB [ECW_m3278]) | -
Ferroxamine transport via ton system (extracellular) | Generic ferrioxamine-Fe-III [extracellular space] + H+ [periplasm] → Generic ferrioxamine-Fe-III [periplasm] + H+ [cytosol] | several | - | fhuA [ECW_m0147] and (tonB [ECW_m1344] and exbD [ECW_m3277] and exbB [ECW_m3278]) | -
Fusidic acid transport via TolC system | Fusidic acid [periplasm] + H+ [periplasm] → Fusidic acid [extracellular space] + H+ [cytosol] | several | - | (acrA [ECW_m0535] and acrB [ECW_m0534] and tolC [ECW_m3301]) or (acrA [ECW_m0535] and acrD [ECW_m2689] and tolC [ECW_m3301]) | -
Copper transport out via proton antiport | Cu+ [cytosol] + H+ [extracellular space] → Cu+ [extracellular space] + H+ [cytosol] | several | - | cusC [ECW_m0624] and cusF [ECW_m0625] and cusB [ECW_m0626] and cusA [ECW_m0627] | -
Glucose transport via diffusion (extracellular to periplasm) | D-Glucose [extracellular space] → D-Glucose [periplasm] | several | - | lamB [ECW_m4400] | -
Guanine transport via diffusion (extracellular to periplasm) | Guanine [extracellular space] ⇌ Guanine [periplasm] | several | - | tsx [ECW_m0480] | -
Hexadecanoate transport via facilitated irreversible diffusion (extracellular to periplasm) | Hexadecanoate (n-C16:0) [extracellular space] → Hexadecanoate (n-C16:0) [periplasm] | several | - | fadL [ECW_m2532] | -
Hexadecenoate transport via facilitated irreversible diffusion (extracellular to periplasm) | Hexadecenoate (n-C16:1) [extracellular space] → Hexadecenoate (n-C16:1) [periplasm] | several | - | fadL [ECW_m2532] | -
Inosine transport via diffusion (extracellular to periplasm) | Inosine [extracellular space] ⇌ Inosine [periplasm] | several | - | tsx [ECW_m0480] | -
Maltohexaose transport via diffusion (extracellular to periplasm) irreversible | Maltohexaose [extracellular space] → Maltohexaose [periplasm] | several | - | lamB [ECW_m4400] | -
MaltopentaoseMaltotriose transport via diffusion (extracellular to periplasm) irreversible | Maltopentaose [extracellular space] → Maltopentaose [periplasm] | several | - | lamB [ECW_m4400] | -
Maltotriose transport via diffusion (extracellular to periplasm) irreversible | Maltotriose [extracellular space] → Maltotriose [periplasm] | several | - | lamB [ECW_m4400] | -
MaltotetraoseMaltotriose transport via diffusion (extracellular to periplasm) irreversible | Maltotetraose [extracellular space] → Maltotetraose [periplasm] | several | - | lamB [ECW_m4400] | -
MaltoseMaltotriose transport via diffusion (extracellular to periplasm) irreversible | Maltose [extracellular space] → Maltose [periplasm] | several | - | lamB [ECW_m4400] | -
Minocycline transport via TolC system | H+ [periplasm] + Minocycline [periplasm] → H+ [cytosol] + Minocycline [extracellular space] | several | - | (acrA [ECW_m0535] and acrB [ECW_m0534] and tolC [ECW_m3301]) or (acrA [ECW_m0535] and acrD [ECW_m2689] and tolC [ECW_m3301]) | -
Myo-inositol phosphate transport via diffusion (extracellular to periplasm) | Myo-Inositol hexakisphosphate [extracellular space] → Myo-Inositol hexakisphosphate [periplasm] | several | - | - | -
Octadecanoate transport via facilitated irreversible diffusion (extracellular to periplasm) | Octadecanoate (n-C18:0) [extracellular space] → Octadecanoate (n-C18:0) [periplasm] | several | - | fadL [ECW_m2532] | -
Octadecenoate (n-C18:1) transport via facilitated irreversible diffusion (extracellular to periplasm) | Octadecenoate (n-C18:1) [extracellular space] → Octadecenoate (n-C18:1) [periplasm] | several | - | fadL [ECW_m2532] | -
Protoheme transport irreversible out via diffusion (periplasm to extracellular) | Protoheme [periplasm] → Protoheme [extracellular space] | several | - | - | -
Tetradecanoate transport via facilitated irreversible diffusion (extracellular to periplasm) | Tetradecanoate (n-C14:0) [extracellular space] → Tetradecanoate (n-C14:0) [periplasm] | several | - | fadL [ECW_m2532] | -
Tetradecenoate transport via facilitated irreversible diffusion (extracellular to periplasm) | Tetradecenoate (n-C14:1) [extracellular space] → Tetradecenoate (n-C14:1) [periplasm] | several | - | fadL [ECW_m2532] | -
Tetracycline transport via TolC system | H+ [periplasm] + Tetracycline [periplasm] → H+ [cytosol] + Tetracycline [extracellular space] | several | - | (acrA [ECW_m0535] and acrB [ECW_m0534] and tolC [ECW_m3301]) or (acrA [ECW_m0535] and acrD [ECW_m2689] and tolC [ECW_m3301]) | -
Uridine transport via diffusion (extracellular to periplasm) | Uridine [extracellular space] ⇌ Uridine [periplasm] | several | - | tsx [ECW_m0480] | -
Novobiocin transport via diffusion (extracellular to periplasm) | Novobiocin [extracellular space] ⇌ Novobiocin [periplasm] | several | - | none (spontaneous) | -
Novobiocin transport via TolC system | H+ [periplasm] + Novobiocin [periplasm] → H+ [cytosol] + Novobiocin [extracellular space] | several | - | (acrA [ECW_m0535] and acrB [ECW_m0534] and tolC [ECW_m3301]) or (acrA [ECW_m0535] and acrD [ECW_m2689] and tolC [ECW_m3301]) | -
Rifampin transport via diffusion (extracellular to periplasm) | Rifampin [extracellular space] ⇌ Rifampin [periplasm] | several | - | none (spontaneous) | -
Rifampin transport via TolC system | H+ [periplasm] + Rifampin [periplasm] → H+ [cytosol] + Rifampin [extracellular space] | several | - | (acrA [ECW_m0535] and acrB [ECW_m0534] and tolC [ECW_m3301]) or (acrA [ECW_m0535] and acrD [ECW_m2689] and tolC [ECW_m3301]) | -

Genes: lamB, nanC, ompF, ompC, btuB, tonB, exbD, exbB, tsx, acrA, acrB, tolC, acrD, fhuE, fadL, fhuA, fiu, cirA, fepA, cusC, cusF, cusB, cusA

Subsystem: Transport, Outer Membrane